MNXR146455: Squalene mutase (cyclizing)

Reaction: squalene + H2O = Diplopterol
Not balanced or not checked.
Compounds:
- squalene (MNXM1363956; chebi:15440), C30H50, charge 0, SMILES CC(C)=CCC/C(C)=C/CC/C(C)=C/CC/C=C(\C)CC/C=C(\C)CCC=C(C)C
- H2O (WATER; mnx:WATER), H2O, charge 0, SMILES [H]O[H]
- Diplopterol (MNXM736515; biggM:dpterol)
EC numbers: 4.2.1.129 (squalene--hopanol cyclase)

The same reaction in each source database:
- BiGG SQLC2 (Squalene mutase (cyclizing)): Diplopterol = H2O H2O + Squalene C30H50
